# UDP-D-galactose + NORint <=> UDP + NOR2 antigen
KEGG reaction R11377

[Equation]
UDP-D-galactose + NORint <=> UDP + NOR2 antigen

[Pathways]
  Glycosphingolipid biosynthesis - globo and isoglobo series (map00603)
  Metabolic pathways (map01100)

[Enzymes]
  lactosylceramide 4-alpha-galactosyltransferase (EC 2.4.1.228)

[Orthologs]
  lactosylceramide 4-alpha-galactosyltransferase (A4GALT, K01988): human A4GALT; Arabidopsis AT1G61050, AT2G38150, AT2G38152, AT3G09020, AT5G01250

[Cross-references]
  RHEA: 43591
